A glycan

Properties:
  Mass: 910.8
  Composition: (Gal)2 (Glc)1 (GlcNAc)2

The glycan described above: (Gal)2 (Glc)1 (GlcNAc)2
KEGG glycan G12306

Cross-references:
  CCSD
  GlyTouCan: G73717AG
  JCGGDB: JCGG-STR015942
